Tuba1a mouse PMID:27793670
Organism: Mus musculus
Type: Gene Ontology causal activity model
Gene products: Kif3a, Shh, Smo, Tuba1a

Activities:
1. activity of Smo [PMID 27793670]
   occurs in: cilium [PMID 27793670]
   part of: alpha-tubulin acetylation [PMID 27793670]

2. activity of Smo [PMID 27793670]
   occurs in: cilium [PMID 27793670]
   part of: smoothened signaling pathway [PMID 27793670]

3. activity of Kif3a [PMID 27793670]
   part of: smoothened signaling pathway [PMID 27793670]

4. activity of Tuba1a [PMID 27793670]
   part of: cellular response to calcium ion [PMID 27793670]

5. activity of Tuba1a [PMID 27793670]
   part of: smoothened signaling pathway [PMID 27793670]

6. activity of Shh [PMID 27793670]
   part of: alpha-tubulin acetylation [PMID 27793670]

7. activity of Kif3a [PMID 27793670]
   part of: alpha-tubulin acetylation [PMID 27793670]